CL 387785
Homo sapiens, Comparative Toxicogenomics Database, MeSH C118029

Effects on cell and tissue processes:
- CL 387785 results in increased positive regulation of cell death, in Mammary Glands, Human, Cell Line, Tumor (PMID 25330770)
